Category: Pachygyria
Organism: Homo sapiens
Source: DisGeNet, disease

Members (4):
1. LAMB1, NDE1, PAFAH1B1, TMTC3